Reaction: 2 H(+) (MNXM1) + 2 Reduced-ferredoxins (MNXM681091) + O2 (MNXM735438) + 1-(9Z-octadecenoyl)-2-(7Z,10Z,13Z-hexadecatrienoyl)-3-beta-D-galactosyl-sn-glycerol (MNXM9559) = 2 Oxidized-ferredoxins (MNXM588581) + 1-(9Z,12Z-octadecadienoyl)-2-(7Z,10Z,13Z-hexadecatrienoyl)-3-beta-D-galactosyl-sn-glycerol (MNXM7976) + 2 H2O (WATER)
Mass and charge balanced.

The same reaction in each source database:
- ModelSEED: O2 + 2 H+ + 1-(9Z-octadecenoyl)-2-(7Z,10Z,13Z-hexadecatrienoyl)-3-O-beta-D-galactosyl-sn-glycerol + 2 Reduced-ferredoxins = 2 H2O + 1-(9Z,12Z-octadecadienoyl)-2-(7Z,10Z,13Z-hexadecatrienoyl)-3-O-beta-D-galactosyl-sn-glycerol + 2 Oxidized-ferredoxins

Names: acyl-lipid (n+3)-(Z)-desaturase (ferredoxin)
EC numbers: 1.14.19.23 (acyl-lipid (n+3)-(Z)-desaturase (ferredoxin))
Source identifiers: ModelSEED rxn42085
MetaNetX MNXR184411
